A drug

## Properties
* Formula: C2164H3334N572O690S18
* Exact mass: 48949.8354
* Mol weight: 48980.25
* Type: Peptide Monoclonal antibody, bispecific antibody
* Sequence: (Heavy chain) QVQLVESGGG LVQPGGSLRL SCAASGFTFS YYDIQWVRQA PGKGLEWVSS ISPSGQSTYY RREVKGRFTI SRDNSKNTLY LQMNSLRAED TAVYYCARRT GREYGGGWYF DYWGQGTLVT VSSASTKGPS VFPLAPCSRS TSESTAALGC LVKDYFPEPV TVSWNSGALT SGVHTFPAVL QSSGLYSLSS VVTVPSSSLG TQTYTCNVDH KPSNTKVDKR VESKYGPPCP PCPAPEFLGG PSVFLFPPKP KDTLMISRTP EVTCVVVDVS QEDPEVQFNW YVDGVEVHNA KTKPREEQYN STYRVVSVLT VLHQDWLNGK EYKCKVSNKG LPSSIEKTIS KAKGQPREPQ VYTLPPSQKE MTKNQVSLTC LVKGFYPSDI AVEWESNGQP ENNYKTTPPV LDSDGSFFLY SKLTVDKSRW QEGNVFSCSV MHEALHNRYT QKSLSLSP (heavy chain) QVQLVQSGSE LKKPGASVKV SCKASGYTFT DNNMDWVRQA PGQGLEWMGD INTRSGGSIY NEEFQDRVIM TVDKSTDTAY MELSSLRSED TATYHCARRK SYGYYLDEWG EGTLVTVSSA STKGPSVFPL APCSRSTSES TAALGCLVKD YFPEPVTVSW NSGALTSGVH TFPAVLQSSG LYSLSSVVTV PSSSLGTQTY TCNVDHKPSN TKVDKRVESK YGPPCPPCPA PEFLGGPSVF LFPPKPKDTL MISRTPEVTC VVVDVSQEDP EVQFNWYVDG VEVHNAKTKP REEQYNSTYR VVSVLTVLHQ DWLNGKEYKC KVSNKGLPSS IEKTISKAKG QPREPQVYTL PPSQEEMTKN QVSLTCLVKG FYPSDIAVEW ESNGQPENNY KTTPPVLDSD GSFFLYSKLT VDKSRWQEGN VFSCSVMHEA LHNHYTQESL SLSP (Light chain) DIQMTQSPSS LSASVGDRVT ITCKASRNIE RQLAWYQQKP GQAPELLIYQ ASRKESGVPD RFSGSRYGTD FTLTISSLQP EDIATYYCQQ YSDPPLTFGG GTKVEIKRTV AAPSVFIFPP SDEQLKSGTA SVVCLLNNFY PREAKVQWKV DNALQSGNSQ ESVTEQDSKD STYSLSSTLT LSKADYEKHK VYACEVTHQG LSSPVTKSFN RGEC (Disulfide bridge: H22-H96, H137-L214, H150-H206, H229-h225, H232-h228, H264-H324, H370-H428, h22-h96, h133-L'214, h146-h202, h260-h320, h366-h424, L23-L88, L134-L194, L'23-L'88, L'134-L'194)

## Efficacy
* Bleeding suppressant, Factor VIII replacement

## Diseases
* Hemophilia A

## Targets
* F9a
* F10

## Pathways of the targets
* Complement and coagulation cascades (hsa04610)

## Networks
* Coagulation cascade (nt06514)

Name of this drug: Emicizumab (USAN/INN)
KEGG drug D10821
Also called: Emicizumab (genetical recombination) (JAN); Hemlibra (TN)

## Classification
* Anatomical Therapeutic Chemical (ATC) classification > B BLOOD AND BLOOD FORMING ORGANS > B02 ANTIHEMORRHAGICS > B02B VITAMIN K AND OTHER HEMOSTATICS > B02BX Other systemic hemostatics > B02BX06 Emicizumab
* USP drug classification > Blood Products and Modifiers > Blood Component Deficiency/ Replacement > Blood Component Deficiency/ Replacement, Hemophilia A > Emicizumab
* Therapeutic category of drugs in Japan > 6  Agents against pathologic organisms and parasites > 63  Biological preparations > 634  Human blood preparations > 6349  Others
* Target-based classification of drugs > Peptidases and inhibitors > Serine peptidases > Chymotrypsin family > F10
* New drug approvals in the USA [br08319.html] > New molecular entities and new therapeutic biological products
* New drug approvals in Europe [br08329.html] > European public assessment reports (EPAR) authorised medicine
* New drug approvals in Japan [br08318.html] > Drugs with new active ingredients
* New drug approvals in the USA, Europe and Japan [br08328.html] > Approval dates by FDA, EMA and PMDA

## Comment
* Preventing bleeding in adults and children with hemophilia A
* Therapeutic category: 6349
* ATC code: B02BX06
* Product: D10821<JP/US>

## Cross-references
* CAS: 1610943-06-0
* PubChem: 319902621
